Reactions and enzymes of one metabolic pathway
1. neolinustatin + H2O = lotaustralin + D-glucose
   enzyme: beta-glucosidase (EC 3.2.1.21) [Homo sapiens GBA3; Escherichia coli K-12 bglX; Arabidopsis thaliana BGLU1, BGLU2, BGLU3, BGLU4, BGLU5, BGLU6, BGLU7, BGLU8, BGLU9, BGLU10, BGLU11, BGLU12]
   note: natural substrates
   ids: MetaCyc RXN-13603; BRENDA BS423892
2. lotaustralin + H2O = (2R)-2-hydroxy-2-methylbutanenitrile + D-glucose
   enzyme: beta-glucosidase (EC 3.2.1.21) [Homo sapiens GBA3; Escherichia coli K-12 bglX; Arabidopsis thaliana BGLU1, BGLU2, BGLU3, BGLU4, BGLU5, BGLU6, BGLU7, BGLU8, BGLU9, BGLU10, BGLU11, BGLU12]
   note: natural substrates
   ids: MetaCyc RXN-9674; BRENDA BS423804
3. (2R)-2-hydroxy-2-methylbutanenitrile = cyanide + butan-2-one
   enzyme: (R)-mandelonitrile lyase (EC 4.1.2.10) [Arabidopsis thaliana HNL, At1g73050]; aliphatic (R)-hydroxynitrile lyase (EC 4.1.2.46); (S)-hydroxynitrile lyase (EC 4.1.2.47)
   note: natural substrates
   ids: KEGG R09358; MetaCyc RXN-11733; BRENDA BR49335,BS1786,BS406962
Gene names in square brackets are Swiss-Prot proteins with that EC number.

Pathway: neolinustatin bioactivation (MetaCyc pathway; reactions matched in BKMS-react)